Cutin, suberine and wax biosynthesis (SABIO-RK pathway)

1. Acyl-CoA + Long-chain alcohol <-> Coenzyme A + Long-chain ester
2. H2O + Wax ester <-> Long-chain alcohol + Long-chain carboxylate
3. NADP+ + Coenzyme A + Long-chain aldehyde <-> H+ + NADPH + Long-chain acyl-CoA
4. H2O + 9,10-Epoxystearic acid <-> 9,10-Dihydroxystearic acid
   soluble epoxide hydrolase (EC 3.3.2.10): Glycine max O49857; Mycobacterium tuberculosis ephG (O33283)